Reaction: biliverdin IXalpha + Reduced-ferredoxins = MONOMER-11892 + (3Z)-Phycocyanobilin
Not balanced or not checked.
Compounds:
- biliverdin IXalpha (MNXM416; chebi:57991), C33H32N4O6, charge -2, SMILES C=CC1=C(C)/C(=C/C2=N/C(=C\C3=C(CCC(=O)[O-])C(C)=C(/C=C4\NC(=O)C(C)=C4C=C)N3)C(CCC(=O)[O-])=C2C)NC1=O
- Reduced-ferredoxins (MNXM681091; seedM:cpd28082), Fe2S2*8, charge 5, SMILES [*][*][Fe+2]1([*][*])S[Fe+3]([*][*])([*][*])S1
- MONOMER-11892 (MNXM570831; seedM:cpd29337)
- (3Z)-Phycocyanobilin (MNXM733826; keggC:C05786), C33H38N4O6, charge 0, SMILES C/C=C1C(=C\C2=C(C)C(CCC(=O)O)=C(/C=C3\N=C(/C=C4\NC(=O)C(CC)=C4C)C(C)=C3CCC(=O)O)N2)\NC(=O)[C@@H]\1C

The same reaction in each source database:
- ModelSEED: (3Z)-Phycocyanobilin + MONOMER-11892 = Biliverdin + Reduced-ferredoxins

Names: Phycocyanobilin:ferredoxin oxidoreductase; 1.3.7.5-RXN.d; phycocyanobilin:ferredoxin oxidoreductase
EC numbers: 1.3.7.5 (phycocyanobilin:ferredoxin oxidoreductase)
Source identifiers: ModelSEED rxn27486
MetaNetX MNXR178062
